Increase, Caspase transcription (F3) leads to Increase, Ovarian somatic cell apoptosis (F3)
Key event relationship 2116, AOP-Wiki
Upstream event: Increase, Caspase transcription (F3)
Downstream event: Increase, Ovarian somatic cell apoptosis (F3)

Part of:
- DNA methyltransferase inhibition leading to transgenerational effects (2) (AOP 341)